Organism: Homo sapiens

Receptors in cell-cell communication lists:
1. GPBAR1 (G protein-coupled bile acid receptor 1): listed by MEBOCOST, MetaLinksDB; metabolite receptor; metabolite activation; metabolite binding; score 971; PMID 26567894, 29290621, 27765751
2. NR1I2 (Nuclear receptor subfamily 1 group I member 2): listed by MEBOCOST, MetaLinksDB; metabolite nuclear receptor; metabolite activation; metabolite binding; score 915
3. VDR (Vitamin D3 receptor): listed by MEBOCOST, MetaLinksDB; metabolite nuclear receptor; metabolite activation; metabolite binding; score 965; PMID 32863311, 24343899, 20888898, 20006981, 29074825, 19244278, 18180267, 15489543, 19581390, 32213983, 14525957, 16724925, 15824121
4. ABCC3 (ATP-binding cassette sub-family C member 3): listed by MetaLinksDB; metabolite activation; score 725
5. AR (Androgen receptor): listed by MetaLinksDB; metabolite pred_bind; score 616; metabolite binding
6. ESR1 (Estrogen receptor): listed by MetaLinksDB; metabolite binding; score 571
7. ESR2 (Estrogen receptor beta): listed by MetaLinksDB; metabolite binding; score 518
8. ESRRA (Steroid hormone receptor ERR1): listed by MetaLinksDB; metabolite binding; score 518
9. ESRRB (Steroid hormone receptor ERR2): listed by MetaLinksDB; metabolite binding; score 562
10. ESRRG (Estrogen-related receptor gamma): listed by MetaLinksDB; metabolite binding; score 518
11. NR0B1 (Nuclear receptor subfamily 0 group B member 1): listed by MetaLinksDB; metabolite binding; score 559
12. NR0B2 (Nuclear receptor subfamily 0 group B member 2): listed by MetaLinksDB; metabolite binding; score 688
13. NR1H2 (Oxysterols receptor LXR-beta): listed by MetaLinksDB; metabolite binding; score 568
14. NR1H3 (Oxysterols receptor LXR-alpha): listed by MetaLinksDB; metabolite binding; score 562
15. NR1H4 (Bile acid receptor): listed by MetaLinksDB; metabolite binding; score 983; metabolite inhibition; metabolite activation
16. NR1I3 (Nuclear receptor subfamily 1 group I member 3): listed by MetaLinksDB; metabolite binding; score 609
17. NR2C1 (Nuclear receptor subfamily 2 group C member 1): listed by MetaLinksDB; metabolite binding; score 518
18. NR2C2 (Nuclear receptor subfamily 2 group C member 2): listed by MetaLinksDB; metabolite binding; score 518
19. NR2E1 (Nuclear receptor subfamily 2 group E member 1): listed by MetaLinksDB; metabolite binding; score 518
20. NR2F1 (COUP transcription factor 1): listed by MetaLinksDB; metabolite binding; score 518
21. NR2F2 (COUP transcription factor 2): listed by MetaLinksDB; metabolite binding; score 518
22. NR2F6 (Nuclear receptor subfamily 2 group F member 6): listed by MetaLinksDB; metabolite binding; score 518
23. NR3C1 (Glucocorticoid receptor): listed by MetaLinksDB; metabolite binding; score 561
24. NR3C2 (Mineralocorticoid receptor): listed by MetaLinksDB; metabolite binding; score 518
25. NR6A1 (Nuclear receptor subfamily 6 group A member 1): listed by MetaLinksDB; metabolite binding; score 518
26. PGR (Progesterone receptor): listed by MetaLinksDB; metabolite binding; score 518
27. PPARD (Peroxisome proliferator-activated receptor delta): listed by MetaLinksDB; metabolite binding; score 518
28. PPARG (Peroxisome proliferator-activated receptor gamma): listed by MetaLinksDB; metabolite binding; score 518
29. RARA (Retinoic acid receptor alpha): listed by MetaLinksDB; metabolite binding; score 518
30. RARB (Retinoic acid receptor beta): listed by MetaLinksDB; metabolite binding; score 518
31. RARG (Retinoic acid receptor gamma): listed by MetaLinksDB; metabolite binding; score 518
32. RXRA (Retinoic acid receptor RXR-alpha): listed by MetaLinksDB; metabolite binding; score 561
33. RXRB (Retinoic acid receptor RXR-beta): listed by MetaLinksDB; metabolite binding; score 518
34. RXRG (Retinoic acid receptor RXR-gamma): listed by MetaLinksDB; metabolite binding; score 561
35. SLCO1B1 (Solute carrier organic anion transporter family member 1B1): listed by MetaLinksDB; metabolite activation; score 771
36. THRA (Thyroid hormone receptor alpha): listed by MetaLinksDB; metabolite binding; score 518
37. THRB (Thyroid hormone receptor beta): listed by MetaLinksDB; metabolite binding; score 518

Ligand: Lithocholic acid